Possible pathways for ABCA7-related LOAD pathogenesis
ABCA7 Deficiency Accelerates Amyloid-β Generation and Alzheimer's Neuronal Pathology. Nobutaka Sakae, et al. J Neurosci. 2016 Mar 30;36(13):3848-3859. PMC4812140, F8

Possible pathways for ABCA7-related LOAD pathogenesis. ABCA7 dysfunctions likely facilitate Aβ production in neurons by activating the SREBP2-BACE1 pathway directly and/or by modifying the brain lipid profile indirectly. Furthermore, ER stress is also induced by ABCA7 loss of function in neurons, which activates the PERK-eIF2α pathway, causing cognitive declines and further activation of the SREBP2-BACE1 pathway. Excessive activation of the ERK signaling pathway caused by ABCA7 dysfunctions may also contribute directly to AD pathogenesis.

Automatic matches of the figure's words to Homo sapiens gene names (unchecked): MAPK3, MAPK1, ABCA7, EIF2AK3, BACE1, ASS1, SREBF2
